Pathway: L-proline biosynthesis
Organism: Variovorax paradoxus (strain S110)

Class: Amino-acid biosynthesis

Sub-pathway: L-glutamate 5-semialdehyde from L-glutamate
Step 1 of 2: Glutamate 5-kinase, gene proB (Vapar_4215), UniProt C5CXX2, EC 2.7.2.11
  L-glutamate + ATP = L-glutamyl 5-phosphate + ADP [RHEA:14877]
  Location: Cytoplasm
  Evidence for the pathway: by sequence model
